Galactose metabolism (pathway)

ModelSEED model template for human. Each reaction is followed by the functional roles that bring it into a model.

UDP-galactose <=> UDP-D-galacto-1,4-furanose (rxn00358; conditional)
  requires: UDP-galactopyranose mutase (EC 5.4.99.9)
H2O + Melitose => Sucrose + Galactose (rxn00818; conditional)
  requires: Alpha-galactosidase (EC 3.2.1.22)
H2O + Sucrose => D-Glucose + D-Fructose (rxn00575; conditional)
  requires: Oligo-1,6-glucosidase (EC 3.2.1.10)
D-Glucose + UDP-galactose <=> UDP + H+ + LACT (rxn00356; conditional)
LACT + Protein N-pros-phosphohistidine <=> Lactose-6-phosphate + Protein histidine (rxn06677; conditional)
H2O + Lactose-6-phosphate => beta-D-Glucose + 6-Phospho-D-galactose (rxn02332; conditional)
  requires: 6-phospho-beta-galactosidase (EC 3.2.1.85)
6-Phospho-D-galactose <=> D-Tagatose 6-phosphate (rxn02318; conditional)
  requires: Galactose-6-phosphate isomerase, LacA subunit (EC 5.3.1.26) OR Galactose-6-phosphate isomerase, LacB subunit (EC 5.3.1.26)
ATP + D-Tagatose 6-phosphate <=> ADP + H+ + D-Tagatose 1,6-biphosphate (rxn02314; conditional)
  requires: (Tagatose-6-phosphate kinase (EC 2.7.1.144) AND 1-phosphofructokinase (EC 2.7.1.56)) OR 6-phosphofructokinase (EC 2.7.1.11)
D-Tagatose 1,6-biphosphate <=> Glycerone-phosphate + Glyceraldehyde3-phosphate (rxn00787; conditional)
  requires: Tagatose 1,6-bisphosphate aldolase (EC 4.1.2.40)
2-Dehydro-3-deoxy-D-galactonate 6-phosphate <=> Pyruvate + Glyceraldehyde3-phosphate (rxn00783; conditional)
  requires: 2-dehydro-3-deoxyphosphogalactonate aldolase (EC 4.1.2.21)
H2O + Galactosylglycerol <=> Glycerol + Galactose (rxn00819; conditional)
NAD + Galactose <=> NADH + H+ + D-Galactono-1,4-lactone (rxn00810; conditional)
  requires: galactose 1-dehydrogenase (EC 1.1.1.48)
H2O + D-Galactono-1,4-lactone <=> H+ + D-Galactonate (rxn02174; conditional)
D-Galactonate => H2O + 2-Dehydro-3-deoxy-D-galactonate (rxn02173; conditional)
  requires: Galactonate dehydratase (EC 4.2.1.6) OR galactonate dehydratase (EC 4.2.1.6)
ATP + 2-Dehydro-3-deoxy-D-galactonate <=> ADP + H+ + 2-Dehydro-3-deoxy-D-galactonate 6-phosphate (rxn02429; conditional)
  requires: 2-dehydro-3-deoxygalactonokinase (EC 2.7.1.58)
H2O + Epimelibiose <=> Galactose + D-Mannose (rxn00977; conditional)
NADP + Galactose <=> NADPH + H+ + D-Galactono-1,5-lactone (rxn00812; conditional)
  requires: galactose 1-dehydrogenase (NADP+) (EC 1.1.1.120) OR galactose 1-dehydrogenase (EC 1.1.1.48)
NAD + Galactose <=> NADH + H+ + D-Galactono-1,5-lactone (rxn12185; conditional)
  requires: aldose 1-dehydrogenase (EC 1.1.1.121) OR galactose 1-dehydrogenase (EC 1.1.1.48)
NADP + beta D-Galactose <=> NADPH + H+ + D-Galactono-1,5-lactone (rxn15128; gapfilling)
NADP + alpha-D-Galactose <=> NADPH + H+ + D-Galactono-1,5-lactone (rxn15129; gapfilling)
NAD + beta D-Galactose <=> NADH + H+ + D-Galactono-1,5-lactone (rxn15742; gapfilling)
NAD + alpha-D-Galactose <=> NADH + H+ + D-Galactono-1,5-lactone (rxn15743; gapfilling)
H2O + Melitose => D-Fructose + Melibiose (rxn01737; conditional)
  requires: Sucrose-6-phosphate hydrolase (EC 3.2.1.B3)
H2O + Melibiose <=> D-Glucose + Galactose (rxn00817; conditional)
  requires: Alpha-galactosidase (EC 3.2.1.22)
NADP + Galactose <=> NADPH + H+ + D-Galactono-1,4-lactone (rxn00813; conditional)
  requires: galactose 1-dehydrogenase (NADP+) (EC 1.1.1.120) OR galactose 1-dehydrogenase (EC 1.1.1.48)
NAD + beta D-Galactose <=> NADH + H+ + D-Galactono-1,4-lactone (rxn15124; gapfilling)
NAD + alpha-D-Galactose <=> NADH + H+ + D-Galactono-1,4-lactone (rxn15125; gapfilling)
NADP + beta D-Galactose <=> NADPH + H+ + D-Galactono-1,4-lactone (rxn15130; gapfilling)
NADP + alpha-D-Galactose <=> NADPH + H+ + D-Galactono-1,4-lactone (rxn15131; gapfilling)
H2O + Melibiitol <=> Galactose + Sorbitol (rxn02093; conditional)
H2O + O2 + Galactose <=> H2O2 + H+ + D-Galactonate (rxn00814; conditional)
  requires: galactose oxidase (EC 1.1.3.9)
H2O + Manninotriose => Galactose + Melibiose (rxn03838; conditional)
  requires: Alpha-galactosidase (EC 3.2.1.22)
NADH + H+ + Galactose <=> NAD + Dulcose (rxn11551; conditional)
  requires: aldehyde reductase (EC 1.1.1.21)
NAD + Dulcose <=> NADH + H+ + D-Tagatose (rxn02095; conditional)
  requires: galactitol 2-dehydrogenase (EC 1.1.1.16)
ATP + D-Tagatose <=> ADP + H+ + D-Tagatose 6-phosphate (rxn02094; conditional)
CTP + D-Tagatose 6-phosphate <=> H+ + CDP + D-Tagatose 1,6-biphosphate (rxn02315; conditional)
UTP + D-Tagatose 6-phosphate <=> UDP + H+ + D-Tagatose 1,6-biphosphate (rxn02316; conditional)
ITP + D-Tagatose 6-phosphate <=> H+ + IDP + D-Tagatose 1,6-biphosphate (rxn02317; conditional)
N-Acetyl-D-chondrosamine + Protein N-pros-phosphohistidine <=> N-Acetyl-D-galactosamine 6-phosphate + Protein histidine (rxn11878; conditional)
H2O + N-Acetyl-D-galactosamine 6-phosphate <=> Acetate + D-Galactosamine 6-phosphate (rxn03504; conditional)
H2O + D-Galactosamine 6-phosphate <=> NH3 + D-Tagatose 6-phosphate (rxn11877; conditional)
NAD + Galactitol 1-phosphate <=> NADH + H+ + D-Tagatose 6-phosphate (rxn03856; conditional)
  requires: Galactitol-1-phosphate 5-dehydrogenase (EC 1.1.1.251) OR galactitol-1-phosphate 5-dehydrogenase (EC 1.1.1.251)
D-Chondrosamine + Protein N-pros-phosphohistidine <=> D-Galactosamine 6-phosphate + Protein histidine (rxn11879; conditional)
H2O + Melitose => Sucrose + beta D-Galactose (rxn15140; gapfilling)
H2O + Sucrose => D-Fructose + beta-D-Glucose (rxn15067; gapfilling)
UDP-galactose + beta-D-Glucose <=> UDP + H+ + beta-Lactose (rxn15047; gapfilling)
beta-Lactose + Protein N-pros-phosphohistidine => Lactose-6-phosphate + Protein histidine (rxn15459; gapfilling)
H2O + Melitose => Sucrose + alpha-D-Galactose (rxn15141; gapfilling)
H2O + Sucrose => D-Fructose + alpha-D-Glucose (rxn15068; gapfilling)
UDP-galactose + alpha-D-Glucose <=> UDP + H+ + beta-Lactose (rxn15048; gapfilling)
H2O + beta-Lactose => beta D-Galactose + alpha-D-Glucose (rxn35560; gapfilling)
NADH + H+ + beta D-Galactose <=> NAD + Dulcose (rxn15122; gapfilling)
Dulcose + Protein N-pros-phosphohistidine <=> Galactitol 1-phosphate + Protein histidine (rxn06934; conditional)
H2O + Galactosylglycerol => Glycerol + beta D-Galactose (rxn15142; gapfilling)
NADPH + H+ + beta D-Galactose <=> NADP + Dulcose (rxn15126; gapfilling)
NADPH + H+ + Galactose <=> NADP + Dulcose (rxn11552; conditional)
  requires: aldehyde reductase (EC 1.1.1.21)
NADH + H+ + alpha-D-Galactose <=> NAD + Dulcose (rxn15123; gapfilling)
NADPH + H+ + alpha-D-Galactose <=> NADP + Dulcose (rxn15127; gapfilling)
H2O + Galactosylglycerol => Glycerol + alpha-D-Galactose (rxn15143; gapfilling)
H2O + O2 + alpha-D-Galactose => H2O2 + H+ + D-Galactonate (rxn15133; gapfilling)
H2O + Epimelibiose => alpha-D-Galactose + alpha-D-Mannose (rxn15179; gapfilling)
H2O + Melibiitol => Sorbitol + alpha-D-Galactose (rxn15380; gapfilling)
H2O + Melibiitol => Sorbitol + beta D-Galactose (rxn15379; gapfilling)
H2O + O2 + beta D-Galactose => H2O2 + H+ + D-Galactonate (rxn15132; gapfilling)
H2O + Manninotriose => alpha-D-Galactose + Melibiose (rxn15541; gapfilling)
H2O + Melibiose => alpha-D-Galactose + alpha-D-Glucose (rxn15139; gapfilling)
H2O + LACT => Galactose + alpha-D-Glucose (rxn15230; gapfilling)
N-Acetyl-beta-D-galactosamine + Protein N-pros-phosphohistidine => N-Acetyl-D-galactosamine 6-phosphate + Protein histidine (rxn15728; gapfilling)